EC 3.1.1.57: 2-pyrone-4,6-dicarboxylate lactonase

Reaction catalysed:
- 2-oxo-2H-pyran-4,6-dicarboxylate + H2O = (1E)-4-oxobut-1-ene-1,2,4-tricarboxylate + H(+)
Other names: 2-pyrone-4,6-dicarboxylate hydrolase; 2-pyrone-4,6-dicarboxylate lactonohydrolase
Comments:
- The product is most likely the keto-form of 4-oxalmesaconate (shown).
- It can be converted to the enol-form, 4-hydroxybuta-1,3-diene-1,2,4-trioate, either spontaneously or by EC 5.3.2.8.
Class: Hydrolases (EC 3.-.-.-) > Acting on ester bonds (EC 3.1.-.-) > Carboxylic ester hydrolases (EC 3.1.1.-)
Rhea reactions: 2-oxo-2H-pyran-4,6-dicarboxylate + H2O = (1E)-4-oxobut-1-ene-1,2,4-tricarboxylate + H(+) (RHEA:10644)
Pathways recorded on its proteins:
- Secondary metabolite metabolism; lignin degradation (1)

Swiss-Prot proteins (2 in 2 organisms):
- Comamonas testosteroni (Pseudomonas testosteroni): pmdD (Q93PS7)
- Sphingobium sp. (strain NBRC 103272 / SYK-6): ligI (O87170)
